bisphenol S
Labeo rohita, Comparative Toxicogenomics Database, MeSH C543008

Bisphenol S affects the activity of protein:
- CAT (PMID 34075651)

Bisphenol S results in increased activity of protein:
- GSR (PMID 34075651)

Effects on cell and tissue processes:
- bisphenol S affects glutathione metabolic process, in Liver (PMID 34075651)
- [bisphenol S affects glutathione metabolic process] which affects the abundance of Glutathione, in Liver (PMID 34075651)
- bisphenol S affects glutathione peroxidase activity, in Liver (PMID 34075651)
- bisphenol S results in decreased glutathione transferase activity, in Liver (PMID 34075651)
- bisphenol S affects lipid catabolic process, in Liver (PMID 34075651)
- [bisphenol S affects lipid catabolic process] which results in increased abundance of Malondialdehyde, in Liver (PMID 34075651)
- bisphenol S affects superoxide dismutase activity, in Liver (PMID 34075651)
